Reaction: Cholesterol ester (from FULLR2) (MNXM10930) + 2-palmitoylglycerophosphocholine = cholesterol (MNXM726122) + phosphatidylcholine(1+) (MNXM726687)
Not balanced or not checked.
Compounds:
- Cholesterol ester (from FULLR2) (MNXM10930; biggM:xolest2_hs), C28H45O2*, charge 0, SMILES [*]C(=O)O[C@H]1CC[C@@]2(C)C(=CC[C@H]3[C@@H]4CC[C@H]([C@H](C)CCCC(C)C)[C@@]4(C)CC[C@@H]32)C1
- 2-palmitoylglycerophosphocholine (named as in the source reaction)
- cholesterol (MNXM726122; chebi:16113), C27H46O, charge 0, SMILES CC(C)CCC[C@@H](C)[C@H]1CC[C@H]2[C@@H]3CC=C4C[C@@H](O)CC[C@]4(C)[C@H]3CC[C@]12C
- phosphatidylcholine(1+) (MNXM726687; chebi:49183), C10H19NO8P*2, charge 1, SMILES [*]C(=O)OCC(COP(=O)(O)OCC[N+](C)(C)C)OC([*])=O

The same reaction in each source database:
- BiGG: Cholesterol ester (from FULLR2) + 2-Palmitoylglycerophosphocholine = Chsterol c + Phosphatidylcholine (homo sapiens)

Names: Lecithin-Cholesterol Acyltransferase, Formation of 2-Palmitoylglycerophosphocholine

Source identifiers: BiGG LCAT21e
MetaNetX MNXR159111
